# adenylyltransferase and sulfurtransferase
KEGG ortholog K11996
Symbol: MOCS3, UBA4
EC: 2.7.7.80, 2.8.1.11

Reactions catalysed
- Sulfur-carrier protein + ATP <=> Adenylyl-[sulfur-carrier protein] + Diphosphate (R07459)
- [Enzyme]-S-sulfanylcysteine + Adenylyl-[sulfur-carrier protein] + Reduced acceptor <=> AMP + Thiocarboxy-[sulfur-carrier protein] + [Enzyme]-cysteine + Acceptor (R07461)

Pathways
- Sulfur relay system (map04122)

Diseases
- Molybdenum cofactor deficiency (H02311)

Functional classification
- KEGG Orthology (KO) > Brite Hierarchies > Protein families: genetic information processing > Transfer RNA biogenesis
- KEGG Orthology (KO) > Brite Hierarchies > Protein families: genetic information processing > Ubiquitin system
- Enzymes > 2. Transferases > 2.7  Transferring phosphorus-containing groups > 2.7.7  Nucleotidyltransferases > 2.7.7.80  molybdopterin-synthase adenylyltransferase
- Enzymes > 2. Transferases > 2.8  Transferring sulfur-containing groups > 2.8.1  Sulfurtransferases > 2.8.1.11  molybdopterin synthase sulfurtransferase
- Transfer RNA biogenesis > Eukaryotic type > tRNA modification factors > Thiolation factors
- Ubiquitin system > Ubiquitin-activating enzymes (E1) > UBL-activating enzymes

Genes in model organisms
- Homo sapiens (human): MOCS3
- Mus musculus (house mouse): Mocs3
- Drosophila melanogaster (fruit fly): Uba4
- Caenorhabditis elegans (nematode): moc-3
- Saccharomyces cerevisiae (budding yeast): UBA4
- Arabidopsis thaliana (thale cress): CNX5
- Rattus norvegicus (rat): Mocs3
- Danio rerio (zebrafish): mocs3
- Schizosaccharomyces pombe (fission yeast): uba42
- Oryza sativa japonica (Japanese rice): 4329515, 9268394

Cross-references
- COG: COG0476 COG0607
- GO: 0061605 0061604

References
- Matthies A et al. Molybdenum cofactor biosynthesis in humans: identification of a persulfide group in the rhodanese-like domain of MOCS3 by mass spectrometry. Biochemistry 44:7912-20 (2005) doi:10.1021/bi0503448
- Marelja Z et al. A novel role for human Nfs1 in the cytoplasm: Nfs1 acts as a sulfur donor for MOCS3, a protein involved in molybdenum cofactor biosynthesis. J Biol Chem 283:25178-85 (2008) doi:10.1074/jbc.M804064200
- Schlieker CD et al. A functional proteomics approach links the ubiquitin-related modifier Urm1 to a tRNA modification pathway. Proc Natl Acad Sci U S A 105:18255-60 (2008) doi:10.1073/pnas.0808756105
